Organism: Homo sapiens
Source: PhosphoSitePlus regulatory sites

Modified sites with a known effect (1):
- S298 phosphorylation: KCRTVLAsPQKIEGF | domain SAM_decarbox | function: protein stabilization | PMID 28658205

Protein: AMD1 (adenosylmethionine decarboxylase 1)
Protein type: Amino Acid Metabolism - arginine and proline; Amino Acid Metabolism - cysteine and methionine; EC 4.1.1.50; Lyase
UniProt: P17707
